Complex: CAMK2A-GRIN2B complex
Species: Homo sapiens
Database: CORUM
Description: Calcium- and calmodulin-dependent protein kinase II (CaMKII) and glutamate receptors are integrally involved in forms of synaptic plasticity that may underlie learning and memory. It is shown that regulated alpha-CaMKII interaction with two sites on the NMDA receptor subunit NR2B provides a mechanism for the glutamate-induced translocation of the kinase to the synapse in hippocampal neurons. This interaction can lead to additional forms of potentiation by facilitated CaMKII response to synaptic Ca2+, suppression of inhibitory autophosphorylation of CaMKII, and direct generation of sustained Ca2+/calmodulin (CaM)-independent (autonomous) kinase activity by a mechanism that is independent of the phosphorylation state. The interaction leads to trapping of CaM that may reduce down-regulation of NMDA receptor activity (PMID: 11459059).
Synonyms: CaMKIIalpha-NR2B complex
Functions: NMDA glutamate receptor activity; protein autophosphorylation; CAMKK-AMPK signaling cascade; regulation of NMDA receptor activity
Drugs: Both memantine and ketamine inhibit NMDARs by occupying the NMDAR's ion channel and occluding current flow. Both drugs are open channel blockers: when the channel is closed, the drugs have little or no ability to enter an unblocked channel or to unbind after blocking the channel. Both drugs exhibit voltage dependence, entering the channel more quickly, leaving the channel more slowly, and inhibiting more effectively as a cell's membrane potential is hyperpolarized (PMID: 25462293).
Cell line: HEK cells
Purification: pull down
Reference: PMID 11459059

Subunits (2):
- CAMK2A (calcium/calmodulin dependent protein kinase II alpha): Calcium/calmodulin-dependent protein kinase type II subunit alpha
- GRIN2B (glutamate ionotropic receptor NMDA type subunit 2B): Glutamate receptor ionotropic, NMDA 2B
